Drug group: CES1 substrate
KEGG drug group DG03241

Class:
  Metabolizing enzyme substrate
  DG02970  CES substrate

Members:
  Filgotinib
  D10871  Filgotinib (USAN/INN)
  D10872  Filgotinib hydrochloride (USAN)
  D11106  Filgotinib maleate (JAN/USAN)  <JP>
  Omidenepag
  D10965  Omidenepag (USAN/INN)
  D10966  Omidenepag isopropyl (JAN)  <JP/US>
